rufinamide
Meriones unguiculatus, Comparative Toxicogenomics Database, MeSH C079703

Rufinamide results in increased expression of protein:
- IGF1, IGF1R (PMID 29548728)

Rufinamide results in increased phosphorylation of protein:
- CREB1 (PMID 29548728)

Effects on cell and tissue processes:
- rufinamide results in increased cell population proliferation, in Dentate Gyrus (PMID 29548728)
- rufinamide results in increased cognition (PMID 29548728)
- rufinamide results in increased neuroblast differentiation, in Dentate Gyrus (PMID 29548728)
